Automatic matches of the figure's words to Homo sapiens gene names (unchecked): IGF1, IGFBP3, MAP2, BCL2

Caption: Molecular pathways altered by green tea extract. 1 = Epigallocatechin-3-gallate (EGCG) modulates the mitogen-activated protein kinase (MAPK) pathway bringing about growth inhibition. 2 = EGCG inhibits the insulin growth factor (IGF)-stimulated phosporylation of its receptor. 3 = Cell cycle arrest by EGCG. 4 = Promotion of apoptosis by inhibition of bcl2 and bcl-xl
Paper: Chemoprevention of oral cancer: Green tea experience. Vijayalakshmi Ramshankar, et al. J Nat Sci Biol Med. 2014 Jan-Jun;5(1):3-7. PMC3961947, F1
Pathway figure: Molecular pathways altered by green tea extract
